ATP-sensitive inward rectifier potassium channel 14 (gene KCNJ14, UniProt Q9UNX9, HMDBP08738, locus 19q13); also called IRK-4, Inward rectifier K(+) channel Kir2.4, Potassium channel, inwardly rectifying subfamily J member 14

Organism: Homo sapiens
Location: Membrane; Multi-pass membrane protein
General function: Involved in inward rectifier potassium channel activity
Specific function: Inward rectifier potassium channels are characterized by a greater tendency to allow potassium to flow into the cell rather than out of it. Their voltage dependence is regulated by the concentration of extracellular potassium; as external potassium is raised, the voltage range of the channel opening shifts to more positive voltages. The inward rectification is mainly due to the blockage of outward current by internal magnesium. KCNJ14 gives rise to low-conductance channels with a low affinity to the channel blockers Barium and Cesium
Domains: IRK (PF01007)

Associated metabolites:
Magnesium

Gene Ontology:
Component: membrane; cell part
Function: substrate-specific transmembrane transporter activity; inward rectifier potassium channel activity; voltage-gated potassium channel activity; potassium channel activity; cation channel activity; ion channel activity; ion transmembrane transporter activity; transmembrane transporter activity; transporter activity
Process: cation transport; ion transport; transport; establishment of localization; monovalent inorganic cation transport; potassium ion transport

References:
PMID 15489334, PMID 10942728, PMID 10723734